Yeast cell model generated to identify the putative mitochondrial NAG transporter/s
Generation of a Yeast Cell Model Potentially Useful to Identify the Mammalian Mitochondrial N-Acetylglutamate Transporter. Ruggiero Gorgoglione, et al. Biomolecules. 2023 May;13(5). PMC10216676, F5

The yeast cell model generated to identify the putative mitochondrial NAG transporter/s. Yeast cells lacking the ARG8 gene are auxotrophic for arginine. The expression of the E. coli argB-E in the cytosol makes cells dependent on the exit of NAG from the matrix. In this model, the expression of a functional unknown mitochondrial transporter able to catalyze the efflux of NAG from the matrix will make these cells able to grow in the absence of arginine. The part of the yeast mitochondrial arginine biosynthetic pathway not functional in the model is shaded brown whereas the newly created arginine biosynthetic pathway is shaded blue. argB, argC, argD and argE, E. coli NAG kinase, N-acetyl-glutamyl-5-phospate reductase, N-acetyl-ornithine aminotransferase and N-acetyl ornithine deacetylase, respectively; ARG2, NAG synthase; ARG5,6, N-acetylglutamate kinase and N-acetyl-5-glutamyl-phosphate reductase; ARG8, N-acetyl-ornithine aminotransferase; ARG7, N-acetyl-ornithine acetyltransferase; ARG11, mitochondrial ornithine transporter; ARG3, ornithine carbamoyl transferase; ARG1, argininosuccinate synthetase; ARG4, argininosuccinate lyase; NAGC??, putative mitochondrial NAG transporter
